tubastatin A
Type: chemical
Organism: Homo sapiens
Identifier: CHEBI:94186

Targets:
tubastatin A (chemical) down-regulates HDAC6 by chemical inhibition. Other